Organism: Staphylococcus aureus (strain bovine RF122 / ET3-1)

Sub-pathway: CO(2) and NH(3) from urea (urease route)
Step 1 of 1: Urease subunit gamma, gene ureA (SAB2160), UniProt Q2YYQ8, EC 3.5.1.5
  urea + 2 H2O + H(+) = hydrogencarbonate + 2 NH4(+) [RHEA:20557]
  Location: Cytoplasm
  Evidence for the pathway: by sequence model
Step 1 of 1: Urease subunit beta, gene ureB (SAB2161), UniProt Q2YYQ7, EC 3.5.1.5
  urea + 2 H2O + H(+) = hydrogencarbonate + 2 NH4(+) [RHEA:20557]
  Location: Cytoplasm
  Evidence for the pathway: by sequence model
Step 1 of 1: Urease subunit alpha, gene ureC (SAB2162), UniProt Q2YYQ6, EC 3.5.1.5
  urea + 2 H2O + H(+) = hydrogencarbonate + 2 NH4(+) [RHEA:20557]
  Cofactors: Ni cation
  Location: Cytoplasm
  Evidence for the pathway: by sequence model

Pathway: urea degradation (nitrogen metabolism) in Staphylococcus aureus (strain bovine RF122 / ET3-1).
